Urea degradation in Cryptococcus neoformans (strain H99 / ATCC 208821 / CBS 10515 / FGSC 9487) (Cryptococcus neoformans var. grubii serotype A)

Class: Nitrogen metabolism

Sub-pathway: CO(2) and NH(3) from urea (urease route)
Step 1 of 1: Urease, gene URE1, UniProt O13465, EC 3.5.1.5
  urea + 2 H2O + H(+) => hydrogencarbonate + 2 NH4(+) [RHEA:20557] PMID:23653445, PMID:385622
  Cofactors: Ni(2+)
  Regulation: The urease accessory proteins URE4, URE6 and URE7 are required for urease activity, URE7 supplying nickel for the functional urease.
  Evidence for the pathway: experimental (PMID:23653445, PMID:385622)
